Reaction: GT1b + H2O <=> GD1b + N-Acetylneuraminate
KEGG reaction R05117

Equation:
GT1b + H2O <=> GD1b + N-Acetylneuraminate

Compounds:
* H2O (C00001, H2O)
* N-Acetylneuraminate (C00270, C11H19NO9)
* GT1b (C06140, C78H130N5O47R)
* GD1b (C06141, C67H113N4O39R)

Substrate-product pairs:
* N-Acetylneuraminate / GT1b (RC00028)
* GT1b / GD1b (RC00077)

Enzymes:
* exo-alpha-sialidase (EC 3.2.1.18)

Comment:
* Same as: R05998
